TNNT3: pathway-derived functional interactions
Reactome functional interaction network. Organism: Homo sapiens.

TNNT3 is acted on by [catalysis, same complex, shared input] MYH3, MYH6, MYH8, MYL1, MYL2, MYL3, MYL4.
TNNT3 is functionally linked, without direction, to [same complex] ACTN2, ACTN3, DES, DMD, MYBPC1, MYBPC2, MYBPC3, NEB, TCAP, TMOD1, TNNC1, TNNC2, TNNI1, TNNI2, TNNI3, TPM1, TPM2, TPM3, TPM4, TTN, VIM.